Curated chemical-gene interactions, Comparative Toxicogenomics Database
Organism: Oryctolagus cuniculus

Interactions in context:
- ST1A8 protein results in increased sulfation of the compound (PMID 11181495)

Compound: Benzo(a)pyrene (MeSH D001564)
